Dimethylallyl diphosphate biosynthesis in Pseudothermotoga lettingae (strain ATCC BAA-301 / DSM 14385 / NBRC 107922 / TMO) (Thermotoga lettingae)

Class: Isoprenoid biosynthesis

Sub-pathway: dimethylallyl diphosphate from (2E)-4-hydroxy-3-methylbutenyl diphosphate
Step 1 of 1: 4-hydroxy-3-methylbut-2-enyl diphosphate reductase, gene ispH (Tlet_1650), UniProt A8F7S0, EC 1.17.7.4
  isopentenyl diphosphate + 2 oxidized [2Fe-2S]-[ferredoxin] + H2O = (2E)-4-hydroxy-3-methylbut-2-enyl diphosphate + 2 reduced [2Fe-2S]-[ferredoxin] + 2 H(+) [RHEA:24488]
  dimethylallyl diphosphate + 2 oxidized [2Fe-2S]-[ferredoxin] + H2O = (2E)-4-hydroxy-3-methylbut-2-enyl diphosphate + 2 reduced [2Fe-2S]-[ferredoxin] + 2 H(+) [RHEA:24825]
  Cofactors: [4Fe-4S] cluster
  Function: Catalyzes the conversion of 1-hydroxy-2-methyl-2-(E)-butenyl 4-diphosphate (HMBPP) into a mixture of isopentenyl diphosphate (IPP) and dimethylallyl diphosphate (DMAPP). Acts in the terminal step of the DOXP/MEP pathway for isoprenoid precursor biosynthesis.
  Evidence for the pathway: by sequence model
